Lysine acetylated proteins (part 1 of 2)

Organism: Plasmodium falciparum 3D7
Source: Malaria Parasite Metabolic Pathways (MPMP)

Category: Biochemistry > Post-translational - Single amino acid modification

Proteins in the map (part 1 of 2):
- PF3D7_0102200: ring-infected erythrocyte surface antigen
- PF3D7_0103000: vacuolar protein sorting-associated protein VTA1, putative
- PF3D7_0103900: parasite-infected erythrocyte surface protein
- PF3D7_0105700: asparagine-rich antigen Pfa35-2
- PF3D7_0106300: calcium-transporting ATPase, ATP6
- PF3D7_0107000: centrin-1
- PF3D7_0107500: Niemann-Pick type c1-related protein
- PF3D7_0109800: phenylalanyl-tRNA synthetase alpha subunit
- PF3D7_0111300: p-loop containing nucleoside triphosphate hydrolase, putative
- PF3D7_0113100: surface-associated interspersed protein 1.1 (SURFIN 1.1)
- PF3D7_0113800: DBL containing protein, unknown function
- PF3D7_0114700: rifin PIR protein
- PF3D7_0115700: erythrocyte membrane protein 1, PfEMP1
- PF3D7_0200500: rifin PIR protein
- PF3D7_0201200: PIR protein rifin
- PF3D7_0201900: erythrocyte membrane protein 3
- PF3D7_0202500: early transcribed membrane protein 2
- PF3D7_0203100: protein kinase, putative
- PF3D7_0207000: merozoite surface protein 4
- PF3D7_0207500: serine repeat antigen 6
- PF3D7_0207600: serine repeat antigen 5
- PF3D7_0207800: serine repeat antigen 3
- PF3D7_0208900: 6-cysteine protein
- PF3D7_0209000: 6-cysteine protein p230
- PF3D7_0209200: exosome complex component MTR3, putative
- PF3D7_0210100: 60S ribosomal protein L37ae, putative
- PF3D7_0211600: udp-n-acetylglucosamine transferase subunit alg14, putative
- PF3D7_0214600: serine/threonine protein kinase stk2, putative
- PF3D7_0214900: rhoptry neck protein 6
- PF3D7_0217500: Calcium-dependent protein kinases; CDPK1
- PF3D7_0217700
- PF3D7_0218700: pre-mRNA-processing protein 45, putative
- PF3D7_0219600: replication factor c subunit 1
- PF3D7_0220000: liver stage antigen 3
- PF3D7_0220100: DnaJ protein, putative
- PF3D7_0223500: erythrocyte membrane protein 1, PfEMP1
- PF3D7_0300100: erythrocyte membrane protein 1, PfEMP1
- PF3D7_0302200: cytoadherence linked asexual protein 3.2
- PF3D7_0303700: lipoamide acyltransferase component of branched-chain alpha-keto acid dehydrogenase complex
- PF3D7_0305800: P-loop containing nucleoside triphosphate hydrolase, putative
- PF3D7_0306200: activator of Hsp90 ATPase, AHA1
- PF3D7_0309200: serine/threonine protein kinase ark2, putative
- PF3D7_0309600: 60S acidic ribosomal protein P2
- PF3D7_0310200: phd finger protein, putative
- PF3D7_0310600: SAC3/GNAP family-related protein, putative
- PF3D7_0312500: apicomplexan amino acid transporter apiat10
- PF3D7_0316500: kinetochore protein NUF2, putative
- PF3D7_0317200: cdc2-related protein kinase 4
- PF3D7_0317600: 40S ribosomal protein S11, putative
- PF3D7_0318200: DNA-directed RNA polymerase II subunit RPB1
- PF3D7_0319000: p4-type atpase atp7, putative
- PF3D7_0320800: ATP-dependent RNA helicase DDX6
- PF3D7_0321800: WD repeat-containing protein, putative
- PF3D7_0321900: cyclic amine resistance locus protein
- PF3D7_0322100: mRNA-capping enzyme subunit beta
- PF3D7_0323700: U4/U6.U5 tri-snRNP-associated protein 1, putative
- PF3D7_0324800: rifin
- PF3D7_0401300: rifin
- PF3D7_0402000: Plasmodium exported protein (PHISTa), unknown function
- PF3D7_0402400: Plasmodium exported protein, unknown function gametocyte exported protein 18
- PF3D7_0403900: SET domain protein, putative
- PF3D7_0404100: AP2 domain transcription factor AP2-SP2, putative
- PF3D7_0405100: protein transport protein Sec24B, putative
- PF3D7_0405700: lysine decarboxylase, putative
- PF3D7_0406200: parasitophorous vacuole membrane protein s16; sexual stage-specific protein s16
- PF3D7_0407300: transcription factor, putative
- PF3D7_0407900: AAA family ATPase, putative
- PF3D7_0409400: chaperone protein dnaj; heat shock protein 40
- PF3D7_0413500: phosphoglucomutase-2
- PF3D7_0414700: GTP-binding protein, putative
- PF3D7_0415500: nuclear cap-binding protein subunit 2, putative
- PF3D7_0416000: RNA-binding protein, putative
- PF3D7_0416400: histone acetyltransferase, putative
- PF3D7_0416700: CDGSH iron-sulfur domain-containing protein, putative
- PF3D7_0418200: eukaryotic translation initiation factor 3 subunit m, putative
- PF3D7_0419600: ran-specific GTPase-activating protein 1, putative
- PF3D7_0419900: phosphatidylinositol 4-kinase, putative
- PF3D7_0420000: zinc finger protein, putative
- PF3D7_0420100: serine/threonine protein kinase RIO2
- PF3D7_0420300: AP2 domain transcription factor
- PF3D7_0420700: erythrocyte membrane protein 1, PfEMP1
- PF3D7_0422500: pre-mRNA-splicing helicase BRR2, putative
- PF3D7_0423500: glideosome associated protein with multiple membrane spans 2
- PF3D7_0424200: reticulocyte binding protein homologue 4
- PF3D7_0424600: plasmodium exported protein (phistb)
- PF3D7_0500100: erythrocyte membrane protein 1, PfEMP1
- PF3D7_0503800: 60S ribosomal protein L31
- PF3D7_0504600: 2-oxoisovalerate dehydrogenase subunit beta, mitochondrial, putative
- PF3D7_0505100: trafficking protein particle complex subunit 8, putative
- PF3D7_0505500: DNA mismatch repair protein MSH6, putative
- PF3D7_0506100: 60s ribosomal subunit protein L24, putative
- PF3D7_0506900: rhomboid protease ROM4
- PF3D7_0507100: 60S ribosomal protein L4
- PF3D7_0507600: protein caf40, putative
- PF3D7_0508700: pre-mRNA-processing ATP-dependent RNA helicase PRP5, putative
- PF3D7_0511500: RNA pseudouridylate synthase, putative
- PF3D7_0512700: orotate phosphoribosyltransferase
- PF3D7_0514300: aspartate--tRNA ligase, putative
- PF3D7_0515300: phosphatidylinositol 3-kinase
- PF3D7_0516600: translation initiation factor IF-2 sporozoite surface antigen MB2
- PF3D7_0516700: ubiquitin carboxyl-terminal hydrolase 2, putative
- PF3D7_0516800: AP2 domain transcription factor AP2-O2, putative
- PF3D7_0516900: 60S ribosomal protein L2
- PF3D7_0517000: 60S ribosomal protein L12, putative
- PF3D7_0517300: serine/arginine-rich splicing factor 1
- PF3D7_0518500: ATP-dependent RNA helicase DDX23, putative
- PF3D7_0520900: S-adenosyl-L-homocysteine hydrolase adenosylhomocysteinase
- PF3D7_0525100: acyl-CoA synthetase
- PF3D7_0527000: DNA replication licensing factor MCM3, putative
- PF3D7_0528700: peptidyl-prolyl cis-trans isomerase
- PF3D7_0530600: XAP-5 DNA binding protein, putative
- PF3D7_0530900: formin 1
- PF3D7_0532300: Plasmodium exported protein (PHISTb), unknown function
- PF3D7_0605600: nucleoside diphosphate kinase, putative
- PF3D7_0606100: RNA-binding protein, putative
- PF3D7_0606500: polypyrimidine tract binding protein, putative
- PF3D7_0607000: translation initiation factor IF-2, putative
- PF3D7_0608700: T-complex protein 1 subunit zeta
- PF3D7_0608800: ornithine aminotransferase
- PF3D7_0610400: histone H3
- PF3D7_0612200: leucine-rich repeat protein
- PF3D7_0612900: nucleolar GTP-binding protein 1, putative
- PF3D7_0613300: rhoptry protein ROP14
- PF3D7_0613700: syntaxin binding protein, putative
- PF3D7_0614300: major facilitator superfamily-related transporter, MFR1
- PF3D7_0615400: ribonuclease, putative
- PF3D7_0617600: PIR protein stevor
- PF3D7_0617800: histone H2A
- PF3D7_0617900: histone H3 variant
- PF3D7_0619500: acyl-CoA synthetase
- PF3D7_0621200: pyridoxine biosynthesis protein PDX1
- PF3D7_0621300: mRNA-binding protein puf3
- PF3D7_0621800: nascent polypeptide-associated complex subunit alpha, putative
- PF3D7_0623000: chorismate synthase
- PF3D7_0623800: tyrosine kinase-like protein, putative
- PF3D7_0624000: hexokinase
- PF3D7_0624600: iswi chromatin-remodeling complex atpase
- PF3D7_0626800: pyruvate kinase
- PF3D7_0628100: hect domain-containing protein 1, putative
- PF3D7_0629400: polyadenylate-binding protein 3, putative
- PF3D7_0629700: SET domain protein, putative
- PF3D7_0630300: DNA polymerase epsilon catalytic subunit A, putative
- PF3D7_0630900: ATP-dependent RNA helicase HAS1
- PF3D7_0632500: erythrocyte membrane protein 1, PfEMP1
- PF3D7_0700200: PIR protein rifin
- PF3D7_0702300: sporozoite threonine and asparagine-rich protein
- PF3D7_0702400: small exported membrane protein 1
- PF3D7_0703500: erythrocyte membrane-associated antigen
- PF3D7_0704400: phosphoinositide-binding protein, putative
- PF3D7_0704600: HECT-type E3 ubiquitin ligase UT
- PF3D7_0705700: 40S ribosomal protein S29, putative
- PF3D7_0707300: rhoptry-associated membrane antigen
- PF3D7_0708400: heat shock protein 90
- PF3D7_0709400: Cg7 protein
- PF3D7_0711000: AAA family ATPase, CDC48 subfamily
- PF3D7_0711700: erythrocyte membrane protein 1, PfEMP1
- PF3D7_0712800: erythrocyte membrane protein 1, PfEMP1
- PF3D7_0714000: histone H2B variant
- PF3D7_0714500: transcription elongation factor s-II, putative
- PF3D7_0716000: RNA-binding protein, putative
- PF3D7_0716100: protein SDA1, putative
- PF3D7_0718000: dynein heavy chain, putative
- PF3D7_0718100: exported serine/threonine protein kinase
- PF3D7_0718300: cysteine repeat modular protein 2
- PF3D7_0719300: actin-related protein arp6
- PF3D7_0719500: LEM3/CDC50 family protein, putative
- PF3D7_0719700: 40S ribosomal protein S10, putative
- PF3D7_0720400: ferrodoxin reductase-like protein
- PF3D7_0726100: Plasmodium exported protein, unknown function
- PF3D7_0727200: cysteine desulfurase ISCS
- PF3D7_0727400: proteasome subunit alpha type-5, putative
- PF3D7_0727800: cation transporting ATPase, putative
- PF3D7_0728600: ring zinc finger protein, putative
- PF3D7_0728700: alpha/beta hydrolase, putative
- PF3D7_0729300: 60S ribosomal export protein NMD3, putative
- PF3D7_0730800: Plasmodium exported protein, unknown function
- PF3D7_0730900: EMP1-trafficking protein
- PF3D7_0733000: erythrocyte membrane protein 1, PfEMP1
- PF3D7_0800200: erythrocyte membrane protein 1, PfEMP1
- PF3D7_0800300: erythrocyte membrane protein 1, PfEMP1
- PF3D7_0801000: Plasmodium exported protein PHISTc
- PF3D7_0801800: mannose-6-phosphate isomerase, putative
- PF3D7_0802600: Adenylyl cyclase, Acb
- PF3D7_0803200: filament assembling protein, putative
- PF3D7_0803800: proteasome subunit beta type-4
- PF3D7_0804900: GTPase-activating protein, putative
- PF3D7_0806600: kinesin-like protein, putative
- PF3D7_0806800: v-type proton atpase subunit a, putative
- PF3D7_0809600: peptidase family C50, putative separase, putative
- PF3D7_0810600: ATP-dependent RNA helicase dbp1, putative
- PF3D7_0810800: hydroxymethyldihydropterin pyrophosphokinase-dihydropteroate synthase
- PF3D7_0811200: ER membrane protein complex subunit 1, putative
- PF3D7_0811900: RNA-binding protein, putative
- PF3D7_0812500: RNA-binding protein, putative
- PF3D7_0813200: CS domain protein, putative
- PF3D7_0813900: 40S ribosomal protein S16, putative
- PF3D7_0814000: 60S ribosomal protein L13-2, putative
- PF3D7_0814300: aaa family ATPase, putative
- PF3D7_0815600: eukaryotic translation initiation factor 3 subunit G, putative
- PF3D7_0815800: vacuolar protein sorting-associated protein 9, putative
- PF3D7_0817500: histidine triad nucleotide-binding protein 1
- PF3D7_0817700: rhoptry neck protein 5
- PF3D7_0817900: high mobility group protein B2
- PF3D7_0818200: 14-3-3 protein
- PF3D7_0818900: PfHsp70-1
- PF3D7_0820700: 2-oxoglutarate dehydrogenase E1 component
- PF3D7_0821100: protein kinase 1
- PF3D7_0821700: 60S ribosomal protein L22, putative
- PF3D7_0823200: RNA-binding protein, putative
- PF3D7_0823900: dicarboxylate/tricarboxylate carrier, DTC
- PF3D7_0826100: HECT-like E3 ubiquitin ligase, putative
- PF3D7_0826700: receptor for activated c kinase
- PF3D7_0830500: tryptophan/threonine-rich antigen sporozoite and liver stage tryptophan-rich protein, putative
- PF3D7_0830700: Plasmodium exported protein (hyp9), unknown function
- PF3D7_0832500: PIR protein rifin
- PF3D7_0833500: erythrocyte membrane protein 1, PfEMP1
- PF3D7_0901900: probable protein, unknown function
- PF3D7_0903700: alpha tubulin 1
- PF3D7_0903800: LCCL domain-containing protein
- PF3D7_0904800: replication protein A1, small fragment
- PF3D7_0904900: copper-transporting ATPase
- PF3D7_0905300: dynein heavy chain, putative
- PF3D7_0905900: coatomer subunit beta, putative
- PF3D7_0907400: ATP-dependent protease ATPase subunit ClpY
- PF3D7_0908800: mitochondrial carrier protein, putative
- PF3D7_0909900: helicase ski2w
- PF3D7_0910100: exportin-T
- PF3D7_0911900: inhibitor of cysteine proteases falstatin
- PF3D7_0913200: elongation factor 1-beta
- PF3D7_0914700: apicomplexan amino acid transporter apiat2, putative
- PF3D7_0915100: SUMO-conjugating enzyme UBC9
- PF3D7_0915400: ATP-dependent 6-phosphofructokinase
- PF3D7_0917900: PfHsp70-2
- PF3D7_0918600: ATP-dependent DNA helicase Q1; bloom protein homolog
- PF3D7_0918900: gamma-glutamylcysteine synthetase
- PF3D7_0919800: TLD domain-containing protein
- PF3D7_0919900: regulator of chromosome condensation, putative
- PF3D7_0921800: ribosome production factor 1, putative
- PF3D7_0922100: ubiquitin-like protein, putative
- PF3D7_0922200: S-adenosylmethionine synthetase
- PF3D7_0922400: para-aminobenzoic acid synthetase
- PF3D7_0922500: phosphoglycerate kinase
- PF3D7_0922700: pre-mRNA-splicing factor 18, putative
- PF3D7_0923900: polyadenylate-binding protein 2, putative
- PF3D7_0924700: splicing factor 3A subunit 3, putative
- PF3D7_0926100: protein kinase, putative
- PF3D7_0929400: high molecular weight rhoptry protein 2
- PF3D7_0930300: merozoite surface protein 1
- PF3D7_0930400: zinc finger protein, putative
- PF3D7_0930600: peptidyl-prolyl cis-trans isomerase
- PF3D7_0931800: proteasome subunit beta type-6, putative
- PF3D7_0932100: protein MAM3, putative
- PF3D7_0932300: M18 aspartyl aminopeptidase
- PF3D7_0933000: cstf domain-containing protein, putative
- PF3D7_0933200: calcyclin binding protein, putative
- PF3D7_0935800: cytoadherence linked asexual protein 9
- PF3D7_0937600: erythrocyte membrane protein 1, PfEMP1
- PF3D7_1000100: erythrocyte membrane protein 1, PfEMP1
- PF3D7_1000500: rifin PIR protein
- PF3D7_1001800: Plasmodium exported protein (PHISTc), unknown function
- PF3D7_1002400: transformer-2 protein homolog beta, putative
- PF3D7_1003500: 40S ribosomal protein S20e, putative
- PF3D7_1004200: WD repeat-containing protein, putative
- PF3D7_1004400: RNA-binding protein, putative
- PF3D7_1005500: regulator of nonsense transcripts 1, putative
- PF3D7_1008800: nucleolar protein 5, putative
- PF3D7_1010700: dolichyl-phosphate-mannose-protein mannosyltransferase, putative
- PF3D7_1011400: proteasome subunit beta type-5
- PF3D7_1011700: DNA repair protein RAD23, putative
- PF3D7_1011800: PRE-binding protein
- PF3D7_1012500: phosphoglucomutase, putative
- PF3D7_1012600: GMP synthase [glutamine-hydrolyzing]
- PF3D7_1013100: U3 small nucleolar RNA-associated protein 13, putative
- PF3D7_1013900: translation initiation factor eIF-2B subunit delta, putative
- PF3D7_1014600: transcriptional coactivator ADA2
- PF3D7_1015600: heat shock protein 60
- PF3D7_1015900: enolase
- PF3D7_1016500: Plasmodium exported protein (PHISTc), unknown function
- PF3D7_1016700: Plasmodium exported protein (PHISTc), unknown function
- PF3D7_1017900: 26S proteasome regulatory subunit p55, putative
- PF3D7_1018200: serine/threonine protein phosphatase 8, putative
- PF3D7_1019000: eukaryotic translation initiation factor subunit eIF2A, putative
- PF3D7_1019300: zinc finger protein, putative
- PF3D7_1022000: RNA-binding protein uis12, putative
- PF3D7_1023100: dynein heavy chain, putative
- PF3D7_1025200: ATP synthase mitochondrial F1 complex assembly factor 2, putative
- PF3D7_1025600: COX17 cytochrome c oxidase copper chaperone, putative
- PF3D7_1027100: U3 small nucleolar ribonucleoprotein protein MPP10, putative
- PF3D7_1027300: peroxiredoxin merozoite capping protein 1
- PF3D7_1027700: centrin-3
- PF3D7_1027800: 60S ribosomal protein L3
- PF3D7_1028700: merozoite TRAP-like protein
- PF3D7_1029400: LEM3/CDC50 family protein, putative
- PF3D7_1029600: adenosine deaminase
- PF3D7_1030100: pre-mRNA-splicing factor ATP-dependent RNA helicase PRP22, putative
- PF3D7_1031600: gametocyte exported protein 15 conserved Plasmodium protein, unknown function
- PF3D7_1032000: ribosome maturation factor RimM, putative
- PF3D7_1032100: mRNA-decapping enzyme subunit 1, putative
- PF3D7_1032800: centrosomal protein CEP110, putative
- PF3D7_1033100: S-adenosylmethionine decarboxylase/ornithine decarboxylase
- PF3D7_1033400: haloacid dehalogenase-like hydrolase
- PF3D7_1033600: pre-mRNA-splicing factor cef1, putative
- PF3D7_1034400: flavoprotein subunit of succinate dehydrogenase
- PF3D7_1035300: glutamate-rich protein GLURP
- PF3D7_1035400: merozoite surface protein 3
- PF3D7_1035600: merozoite surface protein
- PF3D7_1035700: duffy binding-like merozoite surface protein
- PF3D7_1037000: DNA polymerase zeta catalytic subunit, putative
- PF3D7_1037600: TFIIH basal transcription factor complex helicase XBP subunit, putative
